# Targets of RDS2

Organism: Saccharomyces cerevisiae S288C
Source: Saccharomyces Genome Database

Targets (11):
- PHO89 (YBR296C), Pho89p: microarray RNA expression level
- TAO3 (YIL129C), Tao3p: microarray RNA expression level
- YLR162W, uncharacterized protein: microarray RNA expression level
- FRE1 (YLR214W), ferric/cupric-chelate reductase: microarray RNA expression level
- TOP3 (YLR234W), DNA topoisomerase 3: microarray RNA expression level
- MET17 (YLR303W), bifunctional cysteine synthase/O-acetylhomoserine aminocarboxypropyltransferase MET17: microarray RNA expression level
- ESC1 (YMR219W), Esc1p: microarray RNA expression level
- AQR1 (YNL065W), Aqr1p: microarray RNA expression level
- FIT2 (YOR382W), Fit2p: microarray RNA expression level
- FIT3 (YOR383C), Fit3p: microarray RNA expression level
- BET2 (YPR176C), Rab geranylgeranyltransferase BET2: microarray RNA expression level

Regulator gene: YPL133C, gluconeogenesis transcription factor RDS2
